rheumatoid arthritis
Homo sapiens, PhosphoSitePlus disease-associated sites

Proteins with increased modification (2):
- GRN (granulin precursor): S81-p increased; PMID 26005049
- NCF1 (neutrophil cytosolic factor 1): S345-p increased (TAT-Ser345 peptide (ARPGPQSPGSPL) may have potenital antiinflammatory properties); PMID 16778989

Proteins with decreased modification (1):
- FOXP3 (forkhead box P3): S418-p decreased; PMID 23396208
